6-bromo-8-ethoxy-3-nitro-2H-chromene
Mus musculus, Comparative Toxicogenomics Database, MeSH C584755

6-bromo-8-ethoxy-3-nitro-2H-chromene results in increased expression of protein:
- Cdh1 (PMID 30125547)

6-bromo-8-ethoxy-3-nitro-2H-chromene results in decreased phosphorylation of protein:
- Gsk3b (PMID 30125547)

6-bromo-8-ethoxy-3-nitro-2H-chromene affects the activity of protein:
- Mmp2 (PMID 30125547)

6-bromo-8-ethoxy-3-nitro-2H-chromene results in decreased expression of protein:
- Zeb1 (PMID 30125547)

Interactions in context:
- 6-bromo-8-ethoxy-3-nitro-2H-chromene results in decreased expression of and results in decreased activity of MMP9 protein (PMID 30125547)
